Atp8b2 (MGI:MGI:1859660)
Organism: Mus musculus
Type: Gene Ontology causal activity model

Annotated activities:
- Atp8b2 has protein binding; input Dnajc2 [PMID 7559602]